Pathway: coenzyme A biosynthesis
Organism: Prochlorococcus marinus (strain MIT 9515)

Class: Cofactor biosynthesis

Sub-pathway: CoA from (R)-pantothenate
Step 4 of 5: Phosphopantetheine adenylyltransferase, gene coaD (P9515_09661), UniProt A2BWL2, EC 2.7.7.3
  (R)-4'-phosphopantetheine + ATP + H(+) = 3'-dephospho-CoA + diphosphate [RHEA:19801]
  Cofactors: Mg(2+)
  Location: Cytoplasm
  Evidence for the pathway: by sequence model
